# Adenosine signalling
Organism: Mus musculus
Source: CellChatDB v2

Ligand -> receptor pairs (+ joins subunits):
1. Slc29a1+Nt5e -> Adora1 (non-protein signaling; PMID 32514148)
2. Slc29a2+Nt5e -> Adora1 (non-protein signaling; PMID 32514149)
3. Slc29a3+Nt5e -> Adora1 (non-protein signaling; PMID 32514150)
4. Slc29a4+Nt5e -> Adora1 (non-protein signaling; PMID 32514151)
5. Slc29a1+Nt5e -> Adora2a (non-protein signaling; PMID 32514152)
6. Slc29a2+Nt5e -> Adora2a (non-protein signaling; PMID 32514153)
7. Slc29a3+Nt5e -> Adora2a (non-protein signaling; PMID 32514154)
8. Slc29a4+Nt5e -> Adora2a (non-protein signaling; PMID 32514155)
9. Slc29a1+Nt5e -> Adora2b (non-protein signaling; PMID 32514156)
10. Slc29a2+Nt5e -> Adora2b (non-protein signaling; PMID 32514157)
11. Slc29a3+Nt5e -> Adora2b (non-protein signaling; PMID 32514158)
12. Slc29a4+Nt5e -> Adora2b (non-protein signaling; PMID 32514159)
13. Slc29a1+Nt5e -> Adora3 (non-protein signaling; PMID 32514160)
14. Slc29a2+Nt5e -> Adora3 (non-protein signaling; PMID 32514161)
15. Slc29a3+Nt5e -> Adora3 (non-protein signaling; PMID 32514162)
16. Slc29a4+Nt5e -> Adora3 (non-protein signaling; PMID 32514163)

Ligand-side genes: Nt5e (5'-nucleotidase); Slc29a1 (Equilibrative nucleoside transporter 1); Slc29a2 (Equilibrative nucleoside transporter 2); Slc29a3 (Equilibrative nucleoside transporter 3); Slc29a4 (Equilibrative nucleoside transporter 4)
Receptor genes: Adora1 (Adenosine receptor A1); Adora2a (Adenosine receptor A2a); Adora2b (Adenosine receptor A2b); Adora3 (Adenosine receptor A3)